coenzyme A biosynthesis I (bacteria)

Organism: Arabidopsis thaliana
Source: AraCyc PMN 17

Identifier: COA-PWY
Pathway class: Coenzyme A Biosynthesis
Part of: superpathway of pantothenate and coenzymeA biosynthesis
Linked pathways: (R)-pantothenate -> phosphopantothenate biosynthesis I
References: PMID 16415216, 15893380, 12860978, 12614618

Summary:
Supporting evidence for this pathway in Arabidopsis thaliana col: This pathway is on the list of Common Viridiplantae Pathways (CVP) generated for the COMET project, which includes pathways that are thought to be present in all or most Viridiplantae species including algae. All UPP pathways are automatically imported into databases regardless of Pathologic predictions. Summary from MetaCyc: General Background |Coenzyme A (CoA) is a ubiquitous compound found in archaea, bacteria, plants, and animals. It is a common acyl carrier in prokaryotic and eukaryotic cells, and is required for a multitude of reactions for both biosynthetic and degradative pathways, including the oxidation of fatty acids, carbohydrates, and amino acids [PMID 16415216]. The biosynthesis of CoA occurs via different pathways in archaea, bacteria, and eukaryotes, and thus enzymes specific for the bacterial pathway are targets for antibacterial drug discovery. About This Pathway The first compound in this pathway, (R)-4'-phosphopantothenate, is produced by phosphorylation of (R)-pantothenate, as described in phosphopantothenate biosynthesis I. Only microorganisms and plants (including some eukaryotic microbes, such as Saccharomyces cerevisiae) can synthesize (R)-pantothenate de novo - animals must obtain it in their diet, giving it the name vitamin B5. The first step in this pathway is the ligation of (R)-4'-phosphopantothenate with L-cysteine. Prokaryotic organisms utilize a CTP dependent enzyme - EC 6.3.2.5. This is the only difference between the prokaryotic pathway and the eukaryotic pathway (see coenzyme A biosynthesis II (eukaryotic)), since eukaryotes utilize an ATP-dependent enzyme (EC 6.3.2.51). The pathway continues by decarboxylation to 4'-phosphopantetheine, which is catalyzed by EC 4.1.1.36. The next step consists of the transfer of an adenyly group from ATP to 4'-phosphopantetheine, forming 3'-dephospho-CoA. The ultimate reaction is a phosphorylation catalyzed by EC 2.7.1.24, producing coenzyme A. All of the enzymes of this pathway are essential for growth.

Reactions in order:
1. (R)-4'-phosphopantothenate + L-cysteine + CTP => (R)-4'-phosphopantothenoyl-L-cysteine + pyrophosphate + CMP + H+ (EC 6.3.2.5; P-PANTOCYSLIG-RXN)
   enzyme: phosphopantothenate--cysteine ligase (CTP), encoded by AT5G02080
2. H+ + (R)-4'-phosphopantothenoyl-L-cysteine => 4'-phosphopantetheine + CO2 (EC 4.1.1.36; P-PANTOCYSDECARB-RXN)
   enzyme: phosphopantothenoylcysteine decarboxylase, encoded by AtCoaC (AT3G18030); evidence: PMID 12860978, 12614618. Note: The cDNA encoding the phosphopantothenoylcysteine decarboxylase (PPCDC) was isolated from Arabidopsis thaliana and recombinantly expressed in E. coli. The molecular function was shown to liberate carbon dioxide forming 4'-phosphopantetheine [PMID 12860978]. The enzyme has been crystallized and its reaction mechanism investigated [PMID 12614618].
   enzyme: phosphopantothenoylcysteine decarboxylase, encoded by AT1G48605
3. H+ + 4'-phosphopantetheine + ATP => 3'-dephospho-CoA + pyrophosphate (EC 2.7.7.3; PANTEPADENYLYLTRAN-RXN)
   enzyme: 4'-phosphopantetheine adenylyltransferase, encoded by AtCoaD (AT2G18250)
4. 3'-dephospho-CoA + ATP => coenzyme A + ADP + H+ (EC 2.7.1.24; DEPHOSPHOCOAKIN-RXN)
   enzyme: dephospho-CoA kinase, encoded by AtCoaE (AT2G27490)

Genes (6): AT5G02080, HAL3A, ATHAL3B, COAD, ATCOAE, COAB
